Curated chemical-gene interactions, Comparative Toxicogenomics Database
Organism: Salmo salar

Effects on cell and tissue processes:
- [Dichlorodiphenyl Dichloroethylene affects lipid metabolic process] which results in increased abundance of the compound, in Hepatocytes, Cells, Cultured (PMID 29148584)

Compound: phosphorylethanolamine (MeSH C005448)
